D-lysopine dehydrogenase
Rhea reaction RHEA:17625

Enzyme classification: EC 1.5.1.16, D-lysopine dehydrogenase
Equation: D-lysopine + NADP(+) + H2O = L-lysine + pyruvate + NADPH + H(+)
Participants:
- D-lysopine [D-lysopine dizwitterion]: CHEBI:58058; formula C9H18N2O4, charge 0; SMILES C[C@@H]([NH2+][C@@H](CCCC[NH3+])C(=O)[O-])C(=O)[O-]
- NADP(+) [NADP(3−)]: CHEBI:58349; formula C21H25N7O17P3, charge -3; SMILES NC(=O)c1ccc[n+]([C@@H]2O[C@H](COP(=O)([O-])OP(=O)([O-])OC[C@H]3O[C@@H](n4cnc5c(N)ncnc54)[C@H](OP(=O)([O-])[O-])[C@@H]3O)[C@@H](O)[C@H]2O)c1
- H2O [water]: CHEBI:15377; formula H2O, charge 0; SMILES O
- L-lysine [L-lysinium(1+)]: CHEBI:32551; formula C6H15N2O2, charge 1; SMILES [NH3+]CCCC[C@H]([NH3+])C(=O)[O-]
- pyruvate: CHEBI:15361; formula C3H3O3, charge -1; SMILES CC(=O)C(=O)[O-]
- NADPH [NADPH(4−)]: CHEBI:57783; formula C21H26N7O17P3, charge -4; SMILES NC(=O)C1=CN([C@@H]2O[C@H](COP(=O)([O-])OP(=O)([O-])OC[C@H]3O[C@@H](n4cnc5c(N)ncnc54)[C@H](OP(=O)([O-])[O-])[C@@H]3O)[C@@H](O)[C@H]2O)C=CC1
- H(+) [hydron]: CHEBI:15378; formula H, charge 1; SMILES [H+]
Reaction SMILES (left to right): C[C@@H]([NH2+][C@@H](CCCC[NH3+])C(=O)[O-])C(=O)[O-].NC(=O)C1=CC=C[N+]([C@@H]2O[C@H](COP(=O)([O-])OP(=O)([O-])OC[C@H]3O[C@@H](N4C=NC5=C4N=CN=C5N)[C@H](OP(=O)([O-])[O-])[C@@H]3O)[C@@H](O)[C@H]2O)=C1.[H]O[H]>>[NH3+]CCCC[C@H]([NH3+])C(=O)[O-].CC(=O)C(=O)[O-].NC(=O)C1=CN([C@@H]2O[C@H](COP(=O)([O-])OP(=O)([O-])OC[C@H]3O[C@@H](N4C=NC5=C4N=CN=C5N)[C@H](OP(=O)([O-])[O-])[C@@H]3O)[C@@H](O)[C@H]2O)C=CC1.[H+]
Status: approved, chemically balanced.
Gene Ontology function: GO:0047827 D-lysopine dehydrogenase activity
Cross-references: MetaCyc D-LYSOPINE-DEHYDROGENASE-RXN; KEGG R00452

Enzymes curated in Swiss-Prot (3 proteins, 3 organisms):
- Agrobacterium tumefaciens (strain 15955): ocs, Protein ocs (P0A395)
- Agrobacterium tumefaciens (strain Ach5): ocs, Protein ocs (P0A394)
- Gillisella vitis (Agrobacterium vitis): ocs, Protein ocs (P94210)

Literature: PMID:21695
